CHKB (Choline/ethanolamine kinase, Q9Y259, 1), Homo sapiens

Lipid metabolism enzyme curated in SwissLipids (SLP:000001747). Curated reactions: 2.

1. ATP + choline => ADP + H+ + choline phosphate (RHEA:12838)
2. ATP + ethanolamine => ADP + phosphoethanolamine + H+ (RHEA:13070)